Positioning of the fatty acid degradation signaling pathway
Dysregulated tRNA-derived fragments impair fatty acid metabolism in intrahepatic cholestasis of pregnancy. Lian Yang, et al. Front Med (Lausanne). 2025;12(NA). PMC12351929, F6

Positioning of the fatty acid degradation signaling pathway. Green indicates downregulated genes. The nodes marked in blackish green (CPT1 and 1.3.3.6) are associated with 3003a_trf-3, the another node marked in blackish green (2.3.1.16) is associated with 3005b_trf-3
